Pathway figure: Hippo-YAP pathway
Paper: The Mechanical Role of YAP/TAZ in the Development of Diabetic Cardiomyopathy. Jun-Xian Shen, et al. Curr Issues Mol Biol. 2025 May;47(5). PMC12110172, F1
Automatic matches of the figure's words to Homo sapiens gene names (unchecked): MST1, SAV1, LATS2, LATS1

Caption: Overview of the Hippo-YAP pathway. Upon activation of the Hippo signaling pathway, the downstream Hippo effectors YAP/TAZ are phosphorylated by the Hippo core kinases Lats1/2, leading to their retention in the cytoplasm and subsequent degradation. Conversely, when the Hippo signaling is inactivated, YAP/TAZ functions as transcriptional cofactors that translocate into the nucleus and interact with other transcription factors, such as members of the TEA domain transcription factor family (TEADs), to regulate gene expression. Created in BioRender. SHEN, J. (2025) https://BioRender.com/b50g901 (accessed on 18 March 2025)
